# S2x-S2x:*+*-O3c+O3c:C8y+C8y-C8y+C8y
KEGG reaction class RC03380 (atom-type changes at the reaction centre, the different atoms and the matched atoms)

## Substrate-product pairs
* Dibenzothiophene / Dibenzothiophene-5,5-dioxide

## Reactions
* Dibenzothiophene + 2 Reduced FMN + 2 Oxygen <=> Dibenzothiophene-5,5-dioxide + 2 FMN + 2 H2O (R11163)
